isochorismate pyruvate-hydrolase
KEGG reaction R03037

[Equation]
Isochorismate + H2O <=> (2S,3S)-2,3-Dihydro-2,3-dihydroxybenzoate + Pyruvate

[Compounds]
- H2O (C00001, H2O)
- Pyruvate (C00022, C3H4O3)
- Isochorismate (C00885, C10H10O6)
- (2S,3S)-2,3-Dihydro-2,3-dihydroxybenzoate (C04171, C7H8O4)

[Substrate-product pairs]
- Isochorismate / (2S,3S)-2,3-Dihydro-2,3-dihydroxybenzoate (RC00350)
- Pyruvate / Isochorismate (RC02148)

[Pathways]
- Biosynthesis of siderophore group nonribosomal peptides (map01053)
- Biosynthesis of secondary metabolites (map01110)

[Enzymes]
- isochorismatase (EC 3.3.2.1)

[Orthologs]
- bifunctional isochorismate lyase / aryl carrier protein (entB, dhbB, K01252): E. coli entB

[Cross-references]
- RHEA: 11115
